microRNA: rno-miR-26b-3p
Species: Rattus norvegicus
Database: miRTarBase
Content: experimentally tested microRNA to target interactions; genes are those of the organism named

Repressed targets with strong evidence (1):
- Fzd10 (frizzled class receptor 10): Luciferase reporter assay, Western blotting, qRT-PCR, RNA-seq, Immunofluorescence, ELISA (site GGCUGCUGACUGCAAGAACAGG); PMID 37728849
